Possible Homo sapiens genes, matched automatically to the figure's text: SRC, CTNNB1, AKT1, RHOA

Caption: TG2-mediated adhesion/signaling at the cell surface. The solid black arrows indicate TG2-mediated activation of signaling. The dotted black line indicates binding of activated PKCα to the integrin cytoplasmic tails, causing their redistribution on the cell surface. The dashed gray arrows outline activation of syndecan-2 by intracellular PKCα and syndecan-2-mediated activation of ROCK, which induces stress fiber and focal adhesion formation. The dashed black arrow indicates nuclear translocation of β-catenin, which leads to complex formation with Tcf/Lef and activation of gene transcription. The dashed double black line indicates the unknown pathway of GPR56-induced Gαq activation, which inhibits tumor cell growth and metastasis. The flat-headed arrows indicate inhibition of signaling.
Paper: Transglutaminase Regulation of Cell Function. Richard L. Eckert, et al. Physiol Rev. 2014 Apr;94(2):383-417. PMC4044299, FIGURE 4
Pathway figure: TG2-mediated adhesion/signaling at the cell surface
